Hemagglutinin-neuraminidase (gene HN, UniProt P25465, HMDBP14352)

Organism: Human orthorubulavirus 2
EC: 3.2.1.18
Specific function: Attaches the virus to sialic acid-containing cell receptors and thereby initiating infection. Binding of HN protein to the receptor induces a conformational change that allows the F protein to trigger virion/cell membranes fusion (By similarity).Neuraminidase activity ensures the efficient spread of the virus by dissociating the mature virions from the neuraminic acid containing glycoproteins.
Domains: HN (PF00423)

Gene Ontology:
Biological process: virion attachment to host cell; viral entry into host cell
Cellular component: host cell plasma membrane; virion membrane; integral to membrane; viral envelope
Molecular function: host cell surface receptor binding; exo-alpha-(2->8)-sialidase activity; exo-alpha-(2->6)-sialidase activity; exo-alpha-(2->3)-sialidase activity

References:
PMID 2161050